Automatic matches of the figure's words to Homo sapiens gene names (unchecked): STAT3, ATM, EGFR, MTOR, KRAS, SFRP2

Caption: Regulatory role of genistein in cellular pathways. Genistein modulates receptor tyrosine kinase (RTKs) signal transduction. It prevents the activation of nuclear factor kappa-light-chain-enhancer of activated B cells (NF-κB) explicitly either by the Akt pathway, Notch pathway, or by P53. It modulates the cell cycle by inhibiting cell cycle kinases and up-regulating Cyclin-Dependent Kinase inhibitors (CDKIs). It regulates ataxia telangiectasia mutated/F-box protein (ATM/AFR) through p53. Genistein also modulates metabolic pathways such as gluconeogenesis via the mTOR pathway. It up-regulates the Wnt pathway inhibitors and suppresses signal transduction by the Wnt pathway by inhibiting frizzled receptor and low density lipoprotein receptor-related protein (LPR) interactions and reduces β-catenin (B-cat) cytoplasmic accumulation. Genistein in the figure is depicted by “G’
Paper: Genistein as a regulator of signaling pathways and microRNAs in different types of cancers. Zeeshan Javed, et al. Cancer Cell Int. 2021;21:388. PMC8296701, F1
Pathway figure: Genistein as a regulator of signaling pathways and microRNAs in different types of cancers
